Complex: ANKS6-NEK8-INVS-NPHP3 complex
Species: Homo sapiens
Database: CORUM
Synonyms: NPHP16-NPHP9-NPHP2-NPHP3 complex
Functions: kidney development; cilium
Disease: Nephronophthisis is the most frequent genetic cause of renal failure in children, presenting with cystic kidney disease combined with extrarenal manifestations, such as retinitis pigmentosa (Senior-Loken syndrome), liver fibrosis, cerebellar vermis hypoplasia (Joubert syndrome), situs inversus or cardiac malformations. Because most NPHP gene products localize to the cilium or its associated structures, nephronophthisis and related syndromes, such as Joubert syndrome and Meckel-Gruber syndrome (MKS), have been termed ciliopathies.
Cell line: HEK-293T cells
Purification: coimmunoprecipitation
Reference: PMID 23793029

Subunits (4):
- ANKS6 (ankyrin repeat and sterile alpha motif domain containing 6): Ankyrin repeat and SAM domain-containing protein 6
- INVS (inversin): Inversin
- NEK8 (NIMA related kinase 8): Serine/threonine-protein kinase Nek8
- NPHP3 (nephrocystin 3): Nephrocystin-3
